adenylate dimethylallyltransferase (AMP-dependent)
Rhea reaction RHEA:15285

Enzyme classification: EC 2.5.1.27, adenylate dimethylallyltransferase (AMP-dependent)
Equation: dimethylallyl diphosphate + AMP = N(6)-(dimethylallyl)adenosine 5'-phosphate + diphosphate
Left side:
- dimethylallyl diphosphate [prenyl diphosphate(3−)]: CHEBI:57623; formula C5H9O7P2, charge -3; SMILES CC(C)=CCOP(=O)([O-])OP(=O)([O-])[O-]
- AMP [adenosine 5'-monophosphate(2−)]: CHEBI:456215; formula C10H12N5O7P, charge -2; SMILES Nc1ncnc2c1ncn2[C@@H]1O[C@H](COP(=O)([O-])[O-])[C@@H](O)[C@H]1O
Right side:
- N(6)-(dimethylallyl)adenosine 5'-phosphate [N6-(dimethylallyl)adenosine 5'-phosphate(2−)]: CHEBI:57526; formula C15H20N5O7P, charge -2; SMILES CC(C)=CCNc1ncnc2c1ncn2[C@@H]1O[C@H](COP(=O)([O-])[O-])[C@@H](O)[C@H]1O
- diphosphate [diphosphate(3−)]: CHEBI:33019; formula HO7P2, charge -3; SMILES O=P([O-])([O-])OP(=O)([O-])O
Reaction SMILES (left to right): CC(C)=CCOP(=O)([O-])OP(=O)([O-])[O-].NC1=NC=NC2=C1N=CN2[C@@H]1O[C@H](COP(=O)([O-])[O-])[C@@H](O)[C@H]1O>>CC(C)=CCNC1=NC=NC2=C1N=CN2[C@@H]1O[C@H](COP(=O)([O-])[O-])[C@@H](O)[C@H]1O.O=P([O-])([O-])OP(=O)([O-])O
Status: approved, chemically balanced.
Gene Ontology function: GO:0009824 AMP dimethylallyltransferase activity
Cross-references: MetaCyc RXN-4307; KEGG R04038
Comment: "Cytokinins in plant pathogenic bacteria and developing cereal grains." Morris R.O., Blevins D.G., Dietrich J.T., Durley R.C., Gelvin S.B., Gray J., Hommes N.G., Kaminek M., Mathews L.J., Meilan R. Aust. J. Plant Physiol. 20:621-637(1993)

Enzymes curated in Swiss-Prot (18 proteins, 16 organisms):
- Agrobacterium fabrum (strain C58 / ATCC 33970) (Agrobacterium tumefaciens (strain C58)): izt, Adenylate dimethylallyltransferase (P0A3L5); tzs, Adenylate dimethylallyltransferase (P58758; experimental)
- Agrobacterium tumefaciens (strain T37): tzs, Adenylate dimethylallyltransferase (P06524); izt, Adenylate dimethylallyltransferase (P0A3L6; experimental; PMID:16593495)
- Arabidopsis thaliana (Mouse-ear cress): IPT1, Adenylate isopentenyltransferase 1, chloroplastic (Q94ID3; experimental; PMID:15998742)
- Dictyostelium discoideum (Social amoeba): iptA, Adenylate dimethylallyltransferase (Q86K86; experimental; PMID:11710395)
- Fusarium pseudograminearum (strain CS3096) (Wheat and barley crown-rot fungus): FCK1, Bifunctional cytokinin biosynthesis protein (K3VH30; experimental; PMID:28802024)
- Humulus lupulus (European hop): AIPT, Adenylate isopentenyltransferase (Q5GHF7; experimental; PMID:15381407)
- Agrobacterium tumefaciens: ipt, Adenylate dimethylallyltransferase (P15653)
- Agrobacterium tumefaciens (strain Ach5): izt, Adenylate dimethylallyltransferase (P03869)
- Gillisella ampelina (strain ATCC BAA-846 / DSM 112012 / S4) (Agrobacterium vitis): ipt, Adenylate dimethylallyltransferase (Q04590)
- Gillisella vitis (Agrobacterium vitis): ipt, Adenylate dimethylallyltransferase (P25018)
- Pantoea agglomerans pv. gypsophilae (Erwinia herbicola): ipt, Adenylate dimethylallyltransferase (Q47851)
- Pseudomonas savastanoi (Pseudomonas syringae pv. savastanoi): ptz, Adenylate dimethylallyltransferase (P06619)
- Ralstonia nicotianae (strain ATCC BAA-1114 / GMI1000) (Ralstonia solanacearum): tzs, Adenylate dimethylallyltransferase (P58592)
- Ralstonia solanacearum (Pseudomonas solanacearum): tzs, Adenylate dimethylallyltransferase (P14333)
- Rhizobium rhizogenes (Agrobacterium rhizogenes): tzs, Adenylate dimethylallyltransferase (P14011)
- Rhodococcoides fascians (Rhodococcus fascians): fas4, Adenylate dimethylallyltransferase (P46376)

Literature: PMID:16593495, PMID:11313355, PMID:18258747, PMID:15381407, PMID:11710395
